Pathway figure: Working model for metabolic outcomes resulting from 5,10-mTHF limitation
Paper: Proton Nuclear Magnetic Resonance Metabolomics Corroborates Serine Hydroxymethyltransferase as the Primary Target of 2-Aminoacrylate in a ridA Mutant of Salmonella enterica. Andrew J. Borchert, et al. mSystems. 2020 Mar-Apr;5(2):e00843-19. PMC7065518, F5
Possible Homo sapiens genes, matched automatically to the figure's text: ARID4B

Caption: Working model for metabolic outcomes resulting from 5,10-mTHF limitation. 2AA-dependent damage of GlyA in a ridA mutant of S. enterica causes a glycine/5,10-mTHF limitation. The 5,10-mTHF limitation leads to a downstream decrease in CoA, altering flux through CoA-dependent mixed acid fermentation. In this working model, accumulated pyruvate is rerouted toward branched-chain amino acid (BCAA) biosynthesis. The metabolites on the left side of the cell schematic are altered by an unknown, but glycine/5,10-mTHF-dependent, mechanism. Metabolites colored blue are elevated in the wild type, and those colored red are elevated in the ridA mutant. The purple pathway represents the effect of supplemented glycine in restoring endogenous glycine/5,10-mTHF levels. Metabolites that are boldfaced and italicized were not detected by 1H NMR. Compounds listed outside the rounded rectangle represent metabolites detected by 1H NMR in the growth medium.
